Ramatroban (JAN/INN)
KEGG drug D01128
Also called: Baynas (TN)

## Properties
Formula: C21H21FN2O4S
Exact mass: 416.1206
Mol weight: 416.47

## Efficacy
Antiallergic, Antiasthmatic, Anti-inflammatory, Thromboxane A2 (TXA2) receptor antagonist, Prostaglandin D receptor antagonist

## Targets
TBXA2R
PTGDR

## Pathways of the targets
Calcium signaling pathway (hsa04020)
Neuroactive ligand-receptor interaction (hsa04080)

## Class
Anti-allergic agent
DG01517  Thromboxane A2 receptor antagonist

## Classification
Therapeutic category of drugs in Japan > 4  Agents affecting cellular function > 44  Allergic agents > 449  Miscellaneous > 4490  Miscellaneous
Drug groups > Anti-allergic agent > DG01517  Thromboxane A2 receptor antagonist
Target-based classification of drugs > G Protein-coupled receptors > Rhodopsin family > Prostaglandin > PTGDR
Target-based classification of drugs > G Protein-coupled receptors > Rhodopsin family > Thromboxane > TBXA2R
New drug approvals in Japan [br08318.html] > Drugs with new active ingredients

## Comment
Therapeutic category: 4490
Product: D01128<JP>

## Cross-references
CAS: 116649-85-5
PubChem: 7848191
PDB-CCD: A8X[PDBj]
LigandBox: D01128
NIKKAJI: J388.276D
